Text mining of the figure suggests these Homo sapiens genes: DIO1, MT-CO2, APC, KRAS

Caption: Outline of potential mechanism of sEH inhibition-stabilized EETs in inhibiting colonic adenoma—carcinoma sequence via targeting inflammation and its activated Wnt/mutant p53 signals.
Paper: Epoxy-Oxylipins and Soluble Epoxide Hydrolase Metabolic Pathway as Targets for NSAID-Induced Gastroenteropathy and Inflammation-Associated Carcinogenesis. Ryan D. Jones, et al. Front Pharmacol. 2019;10:731. PMC6603234, F3
Pathway figure: Outline of potential mechanism of sEH inhibition-stabilized EETs in inhibiting colonic adenoma—carcinoma sequence via targeting inflammation and its activated Wnt/mutant p53 signals
